Protein: IRF4 (interferon regulatory factor 4)
Species: Homo sapiens
Database: PhosphoSitePlus regulatory sites
Protein type: DNA-binding; Oncoprotein; Transcription factor
UniProt: Q15306

Modified sites with a known effect (3):
- Y62 phosphorylation: KHAGKQDyNREEDAA | domain IRF | function: activity, induced | process: transcription, induced | PMID 23804646
- K103 acetylation: RLRCALNkSNDFEEL | domain IRF | function: intracellular localization | process: apoptosis, induced; transcription, inhibited | note: impaired IRF4 nuclear localization | PMID 34793338
- Y122 phosphorylation: QLDISDPyKVYRIVP | domain IRF | function: activity, induced | process: transcription, induced | PMID 23804646
